Relations of Homo sapiens OBI1-AS1 in Comparative Toxicogenomics Database, through Pathway Commons

OBI1-AS1 is affected by 4,4'-sulfonyldiphenol [PMID 31601247]; bisphenol A [PMID 31601247]; fulvestrant [PMID 31601247]; propofol [PMID 35238236]; sodium arsenite [PMID 34032870]; triclosan [PMID 30510588].